Rhodamine 123
Homo sapiens, Comparative Toxicogenomics Database, MeSH D020112

Interactions in context:
- 3-methylquercetin inhibits the reaction [ABCB1 protein results in decreased uptake of Rhodamine 123] (PMID 34217736)
- 3-methylquercetin promotes the reaction [Elacridar inhibits the reaction [ABCB1 protein results in decreased uptake of Rhodamine 123]] (PMID 34217736)
- 5,7-dimethoxyflavone inhibits the reaction [ABCB1 protein results in decreased uptake of Rhodamine 123] (PMID 34217736)
- 5,7-dimethoxyflavone inhibits the reaction [Elacridar inhibits the reaction [ABCB1 protein results in decreased uptake of Rhodamine 123]] (PMID 34217736)
- 5-hydroxyflavone inhibits the reaction [ABCB1 protein results in decreased uptake of Rhodamine 123] (PMID 34217736)
- 5-methoxyflavone inhibits the reaction [ABCB1 protein results in decreased uptake of Rhodamine 123] (PMID 34217736)
- 5-oxo-hexahydroquinoline analog inhibits the reaction [ABCB1 protein results in increased export of Rhodamine 123] (PMID 30391378)
- ABCB1 protein results in decreased uptake of Rhodamine 123 (PMID 34217736)
- ABCB1 protein results in increased export of Rhodamine 123 (PMID 25058526, 27816545, 30391378)
- abemaciclib inhibits the reaction [ABCB1 protein results in increased export of Rhodamine 123] (PMID 27816545)
- baicalein inhibits the reaction [ABCB1 protein results in decreased uptake of Rhodamine 123] (PMID 34217736)
- baicalein promotes the reaction [Elacridar inhibits the reaction [ABCB1 protein results in decreased uptake of Rhodamine 123]] (PMID 34217736)
- betulin inhibits the reaction [ABCB1 protein results in increased export of Rhodamine 123] (PMID 33321149)
- biochanin A inhibits the reaction [Elacridar inhibits the reaction [ABCB1 protein results in decreased uptake of Rhodamine 123]] (PMID 34217736)
- biochanin A promotes the reaction [ABCB1 protein results in decreased uptake of Rhodamine 123] (PMID 34217736)
- CEP 33779 inhibits the reaction [ABCB1 protein results in increased export of Rhodamine 123] (PMID 25058526)
- daidzein inhibits the reaction [Elacridar inhibits the reaction [ABCB1 protein results in decreased uptake of Rhodamine 123]] (PMID 34217736)
- Elacridar inhibits the reaction [ABCB1 protein results in decreased uptake of Rhodamine 123] (PMID 34217736)
- flavone inhibits the reaction [ABCB1 protein results in decreased uptake of Rhodamine 123] (PMID 34217736)
- formononetin promotes the reaction [Elacridar inhibits the reaction [ABCB1 protein results in decreased uptake of Rhodamine 123]] (PMID 34217736)
- Genistein promotes the reaction [ABCB1 protein results in decreased uptake of Rhodamine 123] (PMID 34217736)
- glycitein promotes the reaction [Elacridar inhibits the reaction [ABCB1 protein results in decreased uptake of Rhodamine 123]] (PMID 34217736)
- [GSK 1363089 results in decreased activity of ABCB1 protein] which results in decreased export of Rhodamine 123 (PMID 38367674)
- isovitexin promotes the reaction [Elacridar inhibits the reaction [ABCB1 protein results in decreased uptake of Rhodamine 123]] (PMID 34217736)
- kaempferol inhibits the reaction [ABCB1 protein results in decreased uptake of Rhodamine 123] (PMID 34217736)
- myricetin inhibits the reaction [ABCB1 protein results in decreased uptake of Rhodamine 123] (PMID 34217736)
- naringenin promotes the reaction [Elacridar inhibits the reaction [ABCB1 protein results in decreased uptake of Rhodamine 123]] (PMID 34217736)
- naringin promotes the reaction [Elacridar inhibits the reaction [ABCB1 protein results in decreased uptake of Rhodamine 123]] (PMID 34217736)
- Quercetin inhibits the reaction [ABCB1 protein results in decreased uptake of Rhodamine 123] (PMID 34217736)
- Quercetin promotes the reaction [Elacridar inhibits the reaction [ABCB1 protein results in decreased uptake of Rhodamine 123]] (PMID 34217736)
- quercitrin promotes the reaction [Elacridar inhibits the reaction [ABCB1 protein results in decreased uptake of Rhodamine 123]] (PMID 34217736)
- Rutin promotes the reaction [Elacridar inhibits the reaction [ABCB1 protein results in decreased uptake of Rhodamine 123]] (PMID 34217736)
- tangeretin inhibits the reaction [ABCB1 protein results in decreased uptake of Rhodamine 123] (PMID 34217736)
- tangeretin inhibits the reaction [Elacridar inhibits the reaction [ABCB1 protein results in decreased uptake of Rhodamine 123]] (PMID 34217736)
- taxifolin promotes the reaction [Elacridar inhibits the reaction [ABCB1 protein results in decreased uptake of Rhodamine 123]] (PMID 34217736)
- Verapamil inhibits the reaction [ABCB1 protein results in increased export of Rhodamine 123] (PMID 30391378)
- [Verapamil results in decreased activity of ABCB1 protein] which results in decreased export of Rhodamine 123 (PMID 38367674)
- [zosuquidar trihydrochloride results in decreased activity of ABCB1 protein] which results in decreased export of Rhodamine 123 (PMID 34896433)
- ABCG2 protein results in increased export of Rhodamine 123 (PMID 27816545)
- abemaciclib inhibits the reaction [ABCG2 protein results in increased export of Rhodamine 123] (PMID 27816545)
- Desipramine inhibits the reaction [SLC22A7 protein results in increased uptake of Rhodamine 123] (PMID 38280639)
- Niclosamide inhibits the reaction [SLC22A7 protein results in increased uptake of Rhodamine 123] (PMID 38280639)
- SLC22A7 protein results in increased uptake of Rhodamine 123 (PMID 38280639)

Effects on cell and tissue processes:
- [amyloid beta-protein (1-40) results in decreased xenobiotic transmembrane transport] which results in decreased export of Rhodamine 123, in Induced Pluripotent Stem Cells, Brain, Microvessels, Endothelial Cells (PMID 35065085)
